4-bromodiphenyl ether
Danio rerio, Comparative Toxicogenomics Database, MeSH C000626479

Effects on cell and tissue processes:
- 4-bromodiphenyl ether results in increased acetylcholinesterase activity, in Body Regions (PMID 39367597)
- 4-bromodiphenyl ether results in increased glutathione transferase activity, in Body Regions (PMID 39367597)
- 4-bromodiphenyl ether results in increased lipid droplet formation, in Head, Pericardium, Yolk Sac (PMID 39367597)
- 4-bromodiphenyl ether results in increased negative regulation of superoxide dismutase activity, in Body Regions (PMID 39367597)
- 4-bromodiphenyl ether results in increased positive regulation of apoptotic process, in Body Regions (PMID 39367597)
- 4-bromodiphenyl ether results in increased positive regulation of catalase activity, in Body Regions (PMID 39367597)
- 4-bromodiphenyl ether results in increased positive regulation of lipid catabolic process, in Body Regions (PMID 39367597)
- 4-bromodiphenyl ether results in increased positive regulation of necrotic cell death, in Body Regions (PMID 39367597)
